Presence of genes related to methanogenesis in the archaeome of the gut compartments (i
Metagenomic analysis reveals methanogenic and other archaeal genes in the digestive tract of invasive Japanese beetle larvae and associated soil. Helena Avila-Arias, et al. Front Microbiol. 2025;16(NA). PMC12332493, F7

Presence of genes related to methanogenesis in the archaeome of the gut compartments (i.e., midgut, hindgut) of third instar larvae of the Japanese beetle Popillia japonica Newman (JB), uninfested soil, and soil infested with JB. The four known methanogenic pathway modules are shown: M00357 (acetic acid decarboxylation), M00567 (CO2 reduction), M00563 (methylamine/dimethylamine/trimethylamine methanation), and M00356 (methanol methanation). Presence of genes associated with the enzyme represented within the rectangles are indicated by the symbol, where a circle represents presence in ≥2 replicates while a triangle represents presence in only 1 of the replicates. The color of the symbol represents the compartment in which the gene was observed
